EC 3.1.1.40: orsellinate-depside hydrolase (BRENDA)

Protein in Lasallia pustulata: lichen [Schultz 1971]
Substrates and products in Lasallia pustulata: erythrin + H2O -> ? [Schultz 1971]; evernic acid + H2O -> orsellinic acid + everninic acid [Schultz 1971]; gyrophoric acid + H2O -> orsellinic acid [Schultz 1971]; lecanoric acid + H2O -> orsellinic acid (i.e. orsellinate depside) [Schultz 1971]; methyllecanorate + H2O -> ? [Schultz 1971]
Inhibitors (-) in Lasallia pustulata: diisopropylfluorophosphate [Schultz 1971]
KM in Lasallia pustulata: 0.056 mM for Lecanoric acid [Schultz 1971]
Specific activity in Lasallia pustulata: 1300 µmol/min/mg [Schultz 1971]
Subunits in Lasallia pustulata: monomer (1 * 42000, SDS-PAGE) [Schultz 1971]
Molecular weight in Lasallia pustulata: 42000 Da (gel filtration, ultracentrifugation, SDS-PAGE) [Schultz 1971]
Thermal stability in Lasallia pustulata: 25 °C (stable for 4 days) [Schultz 1971]; 57 °C (60 min stable, loss of activity if incubated longer) [Schultz 1971]
Storage in Lasallia pustulata: frozen, 6 months, no loss of activity [Schultz 1971]

Protein in Evernia prunastri: studied in [Garcia-Junceda 1991]
Substrates and products in Evernia prunastri: evernic acid + H2O <=> orsellinic acid + everninic acid [Garcia-Junceda 1991]; lecanoric acid + H2O -> orsellinic acid (i.e. orsellinate depside) [Garcia-Junceda 1991]
Inhibitors (-) in Evernia prunastri: 3,5-dihydroxytoluene (noncompetitive) [Garcia-Junceda 1991]
KM in Evernia prunastri: 7.5 mM for Evernic acid [Garcia-Junceda 1991]
pH optimum in Evernia prunastri: 6.5 (immobilized enzyme) [Garcia-Junceda 1991]
Thermal stability in Evernia prunastri: 25 °C (25 d, 50% loss of activity) [Garcia-Junceda 1991]; 100 °C (immobilized enzyme, 15 min, no loss of activity) [Garcia-Junceda 1991]
Application in Evernia prunastri: synthesis (depsides and their constitutive untis are used in the perfume industry) [Garcia-Junceda 1991]

References:
[Schultz 1971] Schultz, J.; Mosbach, K. Studies on lichen enzymes. Purification and properties of an orsellinate depside hydrolase obtained from Lasallia pustulata (1971), Eur. J. Biochem., 22, 153-157.
[Garcia-Junceda 1991] Garcia-Junceda, E.; Cambon, C.; Vicente, C. Kinetics and stability of an immobilized orsellinate depside hydrolase in polyacrylamide gel (1991), Enzyme Microb. Technol., 13, 275-279.